Protoporphyrin-IX biosynthesis in Euglena gracilis

Class: Porphyrin-containing compound metabolism

Sub-pathway: coproporphyrinogen-III from 5-aminolevulinate
Step 2 of 4: Porphobilinogen deaminase, chloroplastic, UniProt P13446, EC 2.5.1.61
  4 porphobilinogen + H2O = hydroxymethylbilane + 4 NH4(+) [RHEA:13185]
  Cofactors: dipyrromethane
  Location: Plastid, chloroplast
